Pathway: 4-hydroxyphenylacetate degradation
Organism: Salmonella paratyphi A (strain AKU_12601)

Class: Aromatic compound metabolism

Sub-pathway: pyruvate and succinate semialdehyde from 4-hydroxyphenylacetate
Step 7 of 7: 4-hydroxy-2-oxo-heptane-1,7-dioate aldolase, gene hpcH (SSPA1621), UniProt B5BBH8, EC 4.1.2.52
  4-hydroxy-2-oxoheptanedioate = succinate semialdehyde + pyruvate [RHEA:25788]
  Cofactors: a divalent metal cation
  Function: Catalyzes the reversible retro-aldol cleavage of 4-hydroxy-2-ketoheptane-1,7-dioate (HKHD) to pyruvate and succinic semialdehyde.
  Evidence for the pathway: by sequence model
